Pathway: L-methionine biosynthesis via de novo pathway
Organism: Escherichia coli O7:K1 (strain IAI39 / ExPEC)

Class: Amino-acid biosynthesis

Sub-pathway: L-methionine from L-homocysteine (MetE route)
Step 1 of 1: 5-methyltetrahydropteroyltriglutamate--homocysteine methyltransferase, gene metE (ECIAI39_3180), UniProt B7NV51, EC 2.1.1.14
  5-methyltetrahydropteroyltri-L-glutamate + L-homocysteine = tetrahydropteroyltri-L-glutamate + L-methionine [RHEA:21196]
  Cofactors: Zn(2+)
  Evidence for the pathway: by sequence model

Sub-pathway: O-succinyl-L-homoserine from L-homoserine
Step 1 of 1: Homoserine O-succinyltransferase, gene metAS (ECIAI39_4399), UniProt B7NRU2, EC 2.3.1.46
  L-homoserine + succinyl-CoA = O-succinyl-L-homoserine + CoA [RHEA:22008]
  Location: Cytoplasm
  Evidence for the pathway: by sequence model
